ZNF592 (zinc finger protein 592)
Signalling relations curated in SPIKE. Organism: Homo sapiens.

- Upstream: ATM regulates (effect not stated) ZNF592 by phosphorylation [Matsuoka 2007, PMID 17525332]
- Interacts with: SMAD9 (Y2H) [PMID 15231748]